MNXR186197: echinocandin synthetase

Reaction: a lineolate-L-ornithine-L-threonine-trans-hydroxy-L-proline-3-hydroxy-L-homotyrosine-L-threonine-4-methyl-3-hydroxy-prolyl-[acp] = echinocandin D + ACP
Not balanced or not checked.

The same reaction in each source database:
- ModelSEED rxn45263 (echinocandin synthetase): CPD-17750 = H+ + ACP + echinocandin D
